PH and SEC7 domain-containing protein 1 (gene PSD, UniProt A5PKW4, HMDBP11469, locus 10q24); also called Exchange factor for ARF6, Pleckstrin homology and SEC7 domain-containing protein 1

Organism: Homo sapiens
General function: Involved in ARF guanyl-nucleotide exchange factor activity
Specific function: Guanine nucleotide exchange factor for ARF6
Domains: PH (PF00169), Sec7 (PF01369)

Associated metabolites
Guanosine triphosphate; Guanosine diphosphate; Guanosine monophosphate

Gene Ontology
Component: cell part; intracellular
Function: arf guanyl-nucleotide exchange factor activity; small gtpase regulator activity; gtpase regulator activity; nucleoside-triphosphatase regulator activity; enzyme regulator activity
Process: regulation of cell communication; regulation of arf protein signal transduction; regulation of ras protein signal transduction; biological regulation; regulation of biological process; regulation of small gtpase mediated signal transduction; regulation of signal transduction; regulation of cellular process

References
PMID 15489334, PMID 15164054, PMID 9417912